MetaCyc pathway: UDP-α-D-galacturonate biosynthesis II (from D-galacturonate)

2 reactions in ModelSEED biochemistry, ordered through shared intermediates.

1. rxn01455 | ATP:D-galacturonate 1-phosphotransferase | ATP + D-Galacturonate <=> ADP + H+ + D-Galacturonate 1-phosphate | EC 2.7.1.44; dG'0 -2.5 +/- 0.5 kcal/mol (eQuilibrator)
2. rxn01909 | UTP:1-Phospho-alpha-D-galacturonate uridylyltransferase | PPi + UDPgalacturonate <=> UTP + H+ + D-Galacturonate 1-phosphate | EC 2.7.7.-; dG'0 -0.6 +/- 0.0 kcal/mol (openTECR)

Classes: UDP-sugar Biosynthesis; Sugar Nucleotide Biosynthesis; Sugar Biosynthesis; Carbohydrate Biosynthesis